# References for The Ink Copolymer Membrane (ICM) Family (TC 1.D.263)

Liu, X., J.A. Ouimet, J.R. Hoffman, J. Xu, W.A. Phillip, and A.W. Dowling. (2024). Optimization of Reactive Ink Formulation for Controlled Additive Manufacturing of Copolymer Membrane Functionalization. ACS Appl Mater Interfaces. [Epub: Ahead of Print]